TERF1: pathway-derived functional interactions
Reactome functional interaction network. Organism: Homo sapiens.

TERF1 acts on [catalysis, same complex, shared input] PCNA.
TERF1 acts on and is acted on by [activation, catalysis, same complex, shared input] CTC1, STN1, TEN1.
TERF1 inhibits (-) [inhibition] POLR2A, POLR2B, POLR2C, POLR2D, POLR2E, POLR2F, POLR2G, POLR2H, POLR2I, POLR2J, POLR2K, POLR2L.
TERF1 is acted on by [activation, catalysis] ANKRD28, PPP6C, PPP6R3, WRN.
TERF1 is acted on by [activation, same complex, shared input] ATRX, DAXX.
TERF1 is acted on by [catalysis] BLM, FEN1, LIG1, PIF1.
TERF1 is functionally linked, without direction, to [catalysis, inhibition] CDK2.
TERF1 is functionally linked, without direction, to [same complex, shared input] ACD, DKC1, DNA2, GAR1, H3-3A, H3-4, H4C1, LMNA, LMNB1, NEIL3, NHP2, NOP10, POLA1, POLA2, POLD1, POLD2, POLD3, POLD4, POT1, PRIM1, PRIM2, RAD21, REC8, RFC1, RFC2, RFC3, RFC4, RFC5, RPA1, RPA2, RPA3, RTEL1, SMC1A, SMC1B, SMC3, STAG1, STAG2, STAG3, SUN1, SUN2, SYCP2, SYCP3, SYNE1, SYNE2, TERF2, TERF2IP, TERT, TINF2, TNKS, WRAP53.